Relations of Homo sapiens ZBTB17 in Comparative Toxicogenomics Database, through Pathway Commons
Gene-to-gene relations here were derived automatically, often by joining two papers through a shared chemical. They need not mean that one gene acts on the other.

ZBTB17 controls expression of LDLR.
ZBTB17 has its expression controlled by PPARA [PMID 19710929].
ZBTB17 has its state changed by MYC [PMID 21447800].
ZBTB17 is affected by 1-chloro-2,4-dinitrobenzene [PMID 17374397]; 2,3,7,8-tetrachlorodibenzodioxine [PMID 23152189, 24058054, 33387578]; Copper [PMID 30911355]; FR900359 [PMID 37730182]; N(alpha)-methyl-L-tryptophan [PMID 31054353]; aflatoxin B1 [PMID 27153756]; aristolochic acid A [PMID 33212167]; benzo[a]pyrene [PMID 27901495]; bisphenol A [PMID 31601247]; bisphenol F [PMID 31601247]; carmustine [PMID 15980968]; chelator [PMID 30911355]; cobalt dichloride [PMID 19376846]; coumarin [PMID 35688186]; cylindrospermopsin [PMID 24921660]; eugenol [PMID 17374397]; fulvestrant [PMID 31601247]; nickel sulfate [PMID 17374397]; ozone [PMID 35430440]; phenobarbital [PMID 19159669]; pirinixic acid [PMID 19710929]; valproic acid [PMID 29154799].
ZBTB17 is in a complex with BIN1.